MNXR160971: Phospholipase A2 (16:1(9Z)/18:2(9Z,12Z)) (phosphatidylethanolamine)

Reaction: Phosphatidylethanolamine(16:1(9Z)/18:2(9Z,12Z)) (MNXM1093859) + H2O (WATER) = (9Z,12Z)-octadecadienoate (MNXM1108069) + a 1-acyl-sn-glycero-3-phosphoethanolamine (n-C16:1) (MNXM6601)
Not balanced or not checked.
Compounds:
- Phosphatidylethanolamine(16:1(9Z)/18:2(9Z,12Z)) (MNXM1093859; biggM:pe1619Z182n6)
- H2O (WATER; mnx:WATER), H2O, charge 0, SMILES [H]O[H]
- (9Z,12Z)-octadecadienoate (MNXM1108069; chebi:30245), C18H31O2, charge -1, SMILES CCCCC/C=C\C/C=C\CCCCCCCC(=O)[O-]
- a 1-acyl-sn-glycero-3-phosphoethanolamine (n-C16:1) (MNXM6601; metacycM:CPD0-2151), C21H42NO7P, charge 0, SMILES CCCCCCCCC=CCCCCCC(=O)OC[C@@H](O)COP(=O)([O-])OCC[NH3+]

The same reaction in each source database:
- BiGG PLA2PE_HDE_LNA_c (Phospholipase A2 (16:1(9Z)/18:2(9Z,12Z)) (phosphatidylethanolamine)): H+ + Linoleic acid (all cis C18:2) n-6 + 1-Acyl-sn-glycero-3-phosphoethanolamine (n-C16:1) = H2O H2O + Phosphatidylethanolamine(16:1(9Z)/18:2(9Z,12Z))
